CIB2 (calcium and integrin binding family member 2)
Signalling relations curated in SPIKE. Organism: Homo sapiens.

- Interacts with: CDK4 (IP) [PMID 9106657]